Signed pathway graph from Reactome. Organism: Homo sapiens.

- Na+/H+ exchanger proteins activates or gives rise to (+) Na+
- Na+/H+ exchanger proteins 7/8 activates or gives rise to (+) Na+
- SLC9A6 activates or gives rise to (+) Na+
- SLC9A9 activates or gives rise to (+) H+
- H+ activates or gives rise to (+) H+; Na+
- Na+ activates or gives rise to (+) H+; Na+

Genes (2): SLC9A6, SLC9A9

Pathway: Sodium/Proton exchangers